2-hydroxy-2-methylpropanal:NAD+ oxidoreductase
KEGG reaction R11350

## Equation
2-Hydroxy-2-methylpropanal + NAD+ + H2O <=> 2-Hydroxy-2-methylpropanoate + NADH + H+

## Compounds
H2O (C00001, H2O)
NAD+ (C00003, C21H28N7O14P2)
NADH (C00004, C21H29N7O14P2)
H+ (C00080, H)
2-Hydroxy-2-methylpropanal (C21291, C4H8O2)
2-Hydroxy-2-methylpropanoate (C21297, C4H8O3)

## Substrate-product pairs
2-Hydroxy-2-methylpropanal / 2-Hydroxy-2-methylpropanoate (RC00873)

## Enzymes
2-hydroxy-2-methylpropanal dehydrogenase (EC 1.2.1.98)

## Cross-references
RHEA: 49619
